Organism: Sulfurimonas denitrificans (strain ATCC 33889 / DSM 1251) (Thiomicrospira denitrificans (strain ATCC 33889 / DSM 1251))

Sub-pathway: (S)-tetrahydrodipicolinate from L-aspartate
Step 3 of 4: 4-hydroxy-tetrahydrodipicolinate synthase, gene dapA (Suden_1226), UniProt Q30R77, EC 4.3.3.7
  L-aspartate 4-semialdehyde + pyruvate = (2S,4S)-4-hydroxy-2,3,4,5-tetrahydrodipicolinate + H2O + H(+) [RHEA:34171]
  Location: Cytoplasm
  Function: Catalyzes the condensation of (S)-aspartate-beta-semialdehyde [(S)-ASA] and pyruvate to 4-hydroxy-tetrahydrodipicolinate (HTPA).
  Evidence for the pathway: by sequence model
Step 4 of 4: 4-hydroxy-tetrahydrodipicolinate reductase, gene dapB (Suden_1870), UniProt Q30PD7, EC 1.17.1.8
  (S)-2,3,4,5-tetrahydrodipicolinate + NAD(+) + H2O = (2S,4S)-4-hydroxy-2,3,4,5-tetrahydrodipicolinate + NADH + H(+) [RHEA:35323]
  (S)-2,3,4,5-tetrahydrodipicolinate + NADP(+) + H2O = (2S,4S)-4-hydroxy-2,3,4,5-tetrahydrodipicolinate + NADPH + H(+) [RHEA:35331]
  Location: Cytoplasm
  Evidence for the pathway: by sequence model

Sub-pathway: LL-2,6-diaminopimelate from (S)-tetrahydrodipicolinate (succinylase route)
Step 1 of 3: 2,3,4,5-tetrahydropyridine-2,6-dicarboxylate N-succinyltransferase, gene dapD (Suden_1093), UniProt Q30RL0, EC 2.3.1.117
  (S)-2,3,4,5-tetrahydrodipicolinate + succinyl-CoA + H2O = (S)-2-succinylamino-6-oxoheptanedioate + CoA [RHEA:17325]
  Location: Cytoplasm
  Evidence for the pathway: by sequence model
Step 3 of 3: Succinyl-diaminopimelate desuccinylase, gene dapE (Suden_1445), UniProt Q30QK9, EC 3.5.1.18
  N-succinyl-(2S,6S)-2,6-diaminopimelate + H2O = (2S,6S)-2,6-diaminopimelate + succinate [RHEA:22608]
  Cofactors: Zn(2+), Co(2+)
  Function: Catalyzes the hydrolysis of N-succinyl-L,L-diaminopimelic acid (SDAP), forming succinate and LL-2,6-diaminopimelate (DAP), an intermediate involved in the bacterial biosynthesis of lysine and meso-diaminopimelic acid, an essential component of bacterial cell walls.
  Evidence for the pathway: by sequence model

Pathway: L-lysine biosynthesis via DAP pathway (amino-acid biosynthesis) in Sulfurimonas denitrificans (strain ATCC 33889 / DSM 1251) (Thiomicrospira denitrificans (strain ATCC 33889 / DSM 1251)).
